Organism: Homo sapiens
Category: Metabolic

## Description
Metabolites of Teniposide are predicted with biotransformer.

## Proteins
Cytochrome P450 3A4 (CYP3A4, P08684)

## Compounds and other labels in the diagram
Liver; Teniposide

## References
PMID 35536252, PMID 11181494, PMID 3460094, PMID 3267210

Pathway: Teniposide Predicted Metabolism Pathway (SMP0174559, PW176234)